Urea degradation in Yersinia pestis bv. Antiqua (strain Nepal516)

Class: Nitrogen metabolism

Sub-pathway: CO(2) and NH(3) from urea (urease route)
Step 1 of 1: Urease subunit gamma, gene ureA (YPN_1149), UniProt Q1CKK1, EC 3.5.1.5
  urea + 2 H2O + H(+) = hydrogencarbonate + 2 NH4(+) [RHEA:20557]
  Location: Cytoplasm
  Evidence for the pathway: by sequence model
Step 1 of 1: Urease subunit alpha, gene ureC (YPN_1151), UniProt Q1CKJ9, EC 3.5.1.5
  urea + 2 H2O + H(+) = hydrogencarbonate + 2 NH4(+) [RHEA:20557]
  Cofactors: Ni cation
  Location: Cytoplasm
  Evidence for the pathway: by sequence model
